Reaction: 3-Chloro 2-phospholactate = chloride + phosphoenolpyruvate
Not balanced or not checked.

The same reaction in each source database:
- SABIO-RK: 3-Chloro 2-phospholactate = Phosphoenolpyruvate + HCl

Names: phosphopyruvate hydratase
EC numbers: 4.2.1.11 (phosphopyruvate hydratase)
Source identifiers: SABIO-RK 9656
MetaNetX MNXR133883
